# Icopezil maleate (USAN)
KEGG drug D03751

## Properties
- Formula: C23H25N3O2. C4H4O4
- Exact mass: 491.2056
- Mol weight: 491.53

## Efficacy
- Dementia therapeutic agent, Acetylcholinesterase inhibitor

## Targets
- ACHE

## Pathways of the targets
- Cholinergic synapse (hsa04725)

## Class
- Neuropsychiatric agent
- DG01595  Cholinesterase inhibitor
- DG01593  Acetylcholinesterase inhibitor

## Classification
- Drug groups > Neuropsychiatric agent > DG01595  Cholinesterase inhibitor > DG01593  Acetylcholinesterase inhibitor
- Target-based classification of drugs > Enzymes > Hydrolases (EC3) > Carboxylic-ester hydrolases > ACHE

## Comment
- Alzheimer's disease treatment (cognition adjuvant)

## Cross-references
- CAS: 145815-98-1
- PubChem: 17397840
- LigandBox: D03751
